MNXR176248: RXN-12024.c

Reaction: beta-D-glucose + benzylglucosinolate aglycone + H(+) = (Z)-glucotropeolin + H2O
Mass and charge balanced.
Compounds:
- beta-D-glucose (MNXM1364060; chebi:15903), C6H12O6, charge 0, SMILES OC[C@H]1O[C@@H](O)[C@H](O)[C@@H](O)[C@@H]1O
- benzylglucosinolate aglycone (MNXM1370819; seedM:cpd23692), C8H7NO4S2, charge -2, SMILES O=S(=O)([O-])O[N-]C(=S)CC1=CC=CC=C1
- H(+) (MNXM1; mnx:PROTON), H, charge 1, SMILES [H+]
- (Z)-glucotropeolin (MNXM734821; chebi:58021), C14H18NO9S2, charge -1, SMILES O=S(=O)([O-])O/N=C(/CC1=CC=CC=C1)S[C@@H]1O[C@H](CO)[C@@H](O)[C@H](O)[C@H]1O
- H2O (WATER; mnx:WATER), H2O, charge 0, SMILES [H]O[H]
EC numbers: 3.2.1.147 (thioglucosidase)

The same reaction in each source database:
- ModelSEED rxn22320 (RXN-12024.c): H2O + Glucotropeolin = H+ + beta-D-Glucose + benzylglucosinolate aglycone
- ModelSEED rxn28206 (RXN-12024.r): H2O + Glucotropeolin = H+ + beta-D-Glucose + benzylglucosinolate aglycone
